PPP1R7 (protein phosphatase 1, regulatory (inhibitor) subunit 7)
Signalling relations curated in SPIKE. Organism: Homo sapiens.

- Member of: PP1 (complex)
- Upstream: ATM regulates (effect not stated) PPP1R7 by phosphorylation [Bennetzen 2010, PMID 20164059]
- Interacts with: STAU1 [PMID 15303970]; PPP1CB (Y2H) [PMID 17145710, 17353931]; NME2 (Y2H) [PMID 17145710, 17353931]